# STH
Organism: Homo sapiens
Identifier: Q8IWL8
Protein name: Saitohin

Regulation collected from pathway and interaction resources:
1. ABL1 (Tyrosine-protein kinase ABL1) activates STH [SIGNOR; PMID 21769920]

Intercellular roles and location: intracellular